Pathway: pyridoxine 5'-phosphate biosynthesis
Organism: Shewanella sp. (strain ANA-3)

Class: Cofactor biosynthesis

Sub-pathway: pyridoxine 5'-phosphate from D-erythrose 4-phosphate
Step 1 of 5: D-erythrose-4-phosphate dehydrogenase, gene epd (Shewana3_3352), UniProt A0L0K7, EC 1.2.1.72
  D-erythrose 4-phosphate + NAD(+) + H2O = 4-phospho-D-erythronate + NADH + 2 H(+) [RHEA:12056]
  Location: Cytoplasm
  Evidence for the pathway: by sequence model
Step 2 of 5: Erythronate-4-phosphate dehydrogenase, gene pdxB (Shewana3_1476), UniProt A0KV91, EC 1.1.1.290
  4-phospho-D-erythronate + NAD(+) = (R)-3-hydroxy-2-oxo-4-phosphooxybutanoate + NADH + H(+) [RHEA:18829]
  Location: Cytoplasm
  Function: Catalyzes the oxidation of erythronate-4-phosphate to 3-hydroxy-2-oxo-4-phosphonooxybutanoate.
  Evidence for the pathway: by sequence model
Step 3 of 5: Phosphoserine aminotransferase, gene serC (Shewana3_1973), UniProt A0KWN5, EC 2.6.1.52
  O-phospho-L-serine + 2-oxoglutarate = 3-phosphooxypyruvate + L-glutamate [RHEA:14329]
  4-(phosphooxy)-L-threonine + 2-oxoglutarate = (R)-3-hydroxy-2-oxo-4-phosphooxybutanoate + L-glutamate [RHEA:16573]
  Cofactors: pyridoxal 5'-phosphate
  Location: Cytoplasm
  Evidence for the pathway: by sequence model
